Atrazine: biotransformation pathway (enviPath, EAWAG-BBD)

Atrazine is a broad-leaf, pre-emergence herbicide. Eighty million pounds are applied to soils annually in the United States, more than any other herbicide. Atrazine is the leading member of a class of triazine ring-containing herbicides that includes simazine and terbuthylazine. The Triazine Metapathway Map contains additional information on triazine metabolism. A number of different bacteria have been identified that are capable of metabolizing atrazine to ammonia and carbon dioxide. Atrazine biodegradation has been found to occur via several different pathways that funnel into cyanuric acid metabolism. A gene region from Pseudomonas sp. strain ADP encoding atrazine degradation enzymes has been cloned and characterized. The initial hydrolytic dechlorination of atrazine to hydroxyatrazine ([http://www.ncbi.nlm.nih.gov/pubmed/7574646|de Souza et al., 1995]) is an animated reaction. Two enzymes belonging to the amidohydrolase protein family catalyze the sequential removal of ethylamine and isopropylamine ([http://www.ncbi.nlm.nih.gov/pubmed/9055410|Boundy-Mills et al., 1997] and [http://www.ncbi.nlm.nih.gov/pubmed/9422605|Sadowsky et al., 1998]). Degradation by Rhodococcus sp. strain N186/21 is initiated by oxidative removal of either the ethyl or isopropyl group ([http://www.ncbi.nlm.nih.gov/pubmed/7646049|Nagy et al., 1995]). Deethylatrazine undergoes a second oxidative removal of the isopropyl group. Hydrolytic removal of s-triazine ring substituents from deisopropylatrazine and deisopropyldeethylatrazine yields cyanuric acid.